EC 6.5.1.2: DNA ligase (NAD+) (BRENDA) (part 6 of 9)
Reaction: ATP + (deoxyribonucleotide)n-3'-hydroxyl + 5'-phospho-(deoxyribonucleotide)m = (deoxyribonucleotide)n+m + AMP + beta-nicotinamide D-nucleotide

IC50 (continued):
- 0.0041 mM for 2-methylthio ADP (37°C, pH 7.4, DNA ligation); Escherichia coli [Miesel 2007]
- 0.005 mM for (8R,10R)-10-((4S,5S,6S)-4-Amino-5-hydroxy-6-methyl-tetrahydro-pyran-2-yloxy)-6,8,11-trihydroxy-8-hydroxymethoxymethyl-1-methoxy-7,8,9,10-tetrahydro-naphthacene-5,12-dione (IC50: 0.005 mM); Mycobacterium tuberculosis [Srivastava 2005]
- 0.005 mM for 2-amino-6,7-dimethoxyquinoline-3-carboxamide (pH and temperature not specified in the publication); Staphylococcus aureus [Hale 2015]
- 0.005 mM for 2-amino-7-[2-(benzyloxy)propan-2-yl]-6-bromo-1,8-naphthyridine-3-carboxamide (value above, pH and temperature not specified in the publication); Escherichia coli [Surivet 2012]
- 0.005 mM for 5,7-diamino-2-(cyclohexylmethyl)-4a,8a-dihydropyrido[2,3-d]pyrimidine-6-carbonitrile (at pH 7.4 and 20°C); Streptococcus pneumoniae [Murphy-Benenato 2015]
- 0.005 mM for tert-butyl 3-(7-amino-3-bromo-6-carbamoyl-1,8-naphthyridin-2-yl)azetidine-1-carboxylate (value above, pH and temperature not specified in the publication); Escherichia coli [Surivet 2012]
- 0.0051 mM for 4-amino-2-(cyclopentyloxy)-8-(2-hydroxyethyl)pyrido[2,3-d]pyrimidin-5(8H)-one (pH and temperature not specified in the publication); Escherichia coli [Wang 2012]
- 0.0058 mM for 1,6-bis(3,4-dimethoxyphenyl)dispiro[2.1.2(5).2(3)]nonan-4-one (at pH 8.0 and 20°C); Wolbachia sp. subsp. Brugia malayi [Shrivastava 2015]
- 0.0066 mM for 5,7-diamino-2-tert-butyl-4-(pyridin-2-yl)-4a,8a-dihydropyrido[2,3-d]pyrimidine-6-carbonitrile (at pH 7.4 and 20°C); Haemophilus influenzae [Murphy-Benenato 2015]
- 0.0071 mM for 4-amino-2-bromo-3-methylthieno[3,2-c]pyridine-7-carboxamide (pH and temperature not specified in the publication); Staphylococcus aureus [Murphy-Benenato 2014]
- 0.008 mM for 2-amino-6-chloro-5-ethyl-1,8-naphthyridine-3-carboxamide (pH and temperature not specified in the publication); Escherichia coli [Surivet 2012]
- 0.0081 mM for 4-amino-2-bromo-3-methylthieno[3,2-c]pyridine-7-carboxamide (pH and temperature not specified in the publication); Enterococcus faecalis [Murphy-Benenato 2014]
- 0.0089 mM for ethyl 4-amino-7-carbamoylthieno[3,2-c]pyridine-2-carboxylate (pH and temperature not specified in the publication); Staphylococcus aureus [Murphy-Benenato 2014]
- 0.009 mM for N,N'-bis[4-((4-(diethylamino)-1-methylbutyl)amino)-quinoline-8-yl]adipamide; Escherichia coli [Dwivedi 2008]
- 0.0094 mM for 4-aminothieno[3,2-c]pyridine-2,7-dicarboxamide (pH and temperature not specified in the publication); Streptococcus pneumoniae [Murphy-Benenato 2014]
- 0.0094 mM for ethyl 4-amino-7-carbamoylthieno[3,2-c]pyridine-2-carboxylate (pH and temperature not specified in the publication); Streptococcus pneumoniae [Murphy-Benenato 2014]
- 0.00965 mM for 5-[[[(4-chlorophenyl)amino]carbonyl](phenylmethyl)amino]-5,6-dideoxy-1,2-O-(1-methylethylidene)-3-O-(phenylmethyl)-alpha-L-gluco-heptofuranuronic acid ethyl ester (IC50: 0.00965 mM); Mycobacterium tuberculosis [Srivastava 2005]
- 0.00965 mM for ethyl 3-(1-benzyl-3-(4-chlorophenyl)ureido)-3-(6-(benzyloxy)-2,2-dimethyl-dihydro-5H-furo[3,2-d][1,3]dioxol-5-yl)propanoate; Mycobacterium tuberculosis [Dube 2008]
- 0.00965 mM for ethyl-3-O-benzyl-5-[benzyl[(4-chlorophenyl)carbamoyl]amino]-5,6-dideoxy-1,2-O-(1-methylethylidene)-alpha-L-xylo-heptofuranuronate; Mycobacterium tuberculosis [Dwivedi 2008]
- 0.01 mM for (2R,3R,4S,5R)-2-[6-amino-2-(butylsulfanyl)-9H-purin-9-yl]-5-(hydroxymethyl)tetrahydrofuran-3,4-diol (mutant L75F, 25°C, pH 7.5); Streptococcus pneumoniae [Jahic 2012]
- 0.01 mM for 2-amino-5-(2-hydroxyethyl)-7-(trifluoromethyl)-1,8-naphthyridine-3-carboxamide (pH and temperature not specified in the publication); Escherichia coli [Surivet 2012]
- 0.01 mM for 2-amino-5-(2-methoxyethyl)-7-(trifluoromethyl)-1,8-naphthyridine-3-carboxamide (pH and temperature not specified in the publication); Escherichia coli [Surivet 2012]
- 0.01 mM for 4-amino-2-(cyclopentylamino)-8-(2-hydroxyethyl)pyrido[2,3-d]pyrimidin-5(8H)-one (pH and temperature not specified in the publication); Escherichia coli [Wang 2012]
- 0.01 mM for 5,7-diamino-2-(2-methylpropyl)-4a,8a-dihydropyrido[2,3-d]pyrimidine-6-carbonitrile (at pH 7.4 and 20°C); Haemophilus influenzae [Murphy-Benenato 2015]
- 0.01 mM for 5,7-diamino-2-(cyclohexylmethyl)-4a,8a-dihydropyrido[2,3-d]pyrimidine-6-carbonitrile (at pH 7.4 and 20°C); Haemophilus influenzae [Murphy-Benenato 2015]
- 0.01 mM for 5,7-diamino-2-(propan-2-yl)-4a,8a-dihydropyrido[2,3-d]pyrimidine-6-carbonitrile (at pH 7.4 and 20°C); Haemophilus influenzae [Murphy-Benenato 2015]
- 0.01 mM for 5,7-diamino-2-benzyl-4a,8a-dihydropyrido[2,3-d]pyrimidine-6-carbonitrile (at pH 7.4 and 20°C); Staphylococcus aureus, Haemophilus influenzae, Streptococcus pneumoniae [Murphy-Benenato 2015]
- 0.01 mM for 5,7-diamino-2-cyclohexyl-4a,8a-dihydropyrido[2,3-d]pyrimidine-6-carbonitrile (at pH 7.4 and 20°C); Haemophilus influenzae [Murphy-Benenato 2015]
- 0.01 mM for 5,7-diamino-2-cyclopentyl-4a,8a-dihydropyrido[2,3-d]pyrimidine-6-carbonitrile (at pH 7.4 and 20°C); Haemophilus influenzae [Murphy-Benenato 2015]
- 0.01 mM for 5,7-diamino-2-cyclopropyl-4a,8a-dihydropyrido[2,3-d]pyrimidine-6-carbonitrile (at pH 7.4 and 20°C); Haemophilus influenzae [Murphy-Benenato 2015]
- 0.01 mM for 5,7-diamino-2-methyl-4a,8a-dihydropyrido[2,3-d]pyrimidine-6-carbonitrile (at pH 7.4 and 20°C); Haemophilus influenzae, Streptococcus pneumoniae [Murphy-Benenato 2015]
- 0.01 mM for 5,7-diamino-2-phenyl-4a,8a-dihydropyrido[2,3-d]pyrimidine-6-carbonitrile (at pH 7.4 and 20°C); Haemophilus influenzae [Murphy-Benenato 2015]
- 0.01 mM for ethyl 2-(5,7-diamino-2-tert-butyl-6-cyano-4a,8a-dihydropyrido[2,3-d]pyrimidin-4-yl)-1,3-thiazole-4-carboxylate (at pH 7.4 and 20°C); Haemophilus influenzae [Murphy-Benenato 2015]
- 0.0114 mM for N,N'-bis[[(3aR,6S,6aR)-6-(benzyloxy)-2,2-dimethyltetrahydrofuro[2,3-d][1,3]dioxol-5-yl]methyl]dodecane-1,12-diamine; Mycobacterium tuberculosis [Dwivedi 2008]
- 0.012 mM for 5'-deoxy-5'-fluoro-2-[(trans-4-methylcyclohexyl)oxy]adenosine (mutant L75F, 25°C, pH 7.5); Streptococcus pneumoniae [Jahic 2012]
- 0.013 mM for 5,7-diamino-2-cyclobutyl-4a,8a-dihydropyrido[2,3-d]pyrimidine-6-carbonitrile (at pH 7.4 and 20°C); Haemophilus influenzae [Murphy-Benenato 2015]
- 0.013 mM for 5,7-diamino-4a,8a-dihydropyrido[2,3-d]pyrimidine-6-carbonitrile (at pH 7.4 and 20°C); Staphylococcus aureus [Murphy-Benenato 2015]
- 0.0135 mM for 12-(6-piperidin-1-ylhexyl)-7,12-dihydro-6H-[1]benzothiepino[5,4-b]indole; Mycobacterium tuberculosis [Srivastava 2007, Dube 2008]
- 0.01398 mM for 5,7-diamino-2-tert-butyl-4-(pyrimidin-4-yl)-4a,8a-dihydropyrido[2,3-d]pyrimidine-6-carbonitrile (at pH 7.4 and 20°C); Haemophilus influenzae [Murphy-Benenato 2015]
- 0.015 mM for 1,6-bis(4-methoxyphenyl)dispiro[2.1.2(5).3(3)]decan-4-one (at pH 8.0 and 20°C); Wolbachia sp. subsp. Brugia malayi [Shrivastava 2015]
- 0.015 mM for 4-aminothieno[3,2-c]pyridine-2,7-dicarboxamide (pH and temperature not specified in the publication); Staphylococcus aureus [Murphy-Benenato 2014]
- 0.016 mM for (2R,3S,4R,5R)-5-(6-amino-2-iodo-9H-purin-9-yl)-3,4-dihydroxyoxolan-2-yl dihydrogen phosphate (pH and temperature not specified in the publication); Mycobacterium tuberculosis [Pergolizzi 2016]
- 0.0177 mM for 1,6-bis(4-methoxyphenyl)dispiro[2.1.2(5).2(3)]nonan-4-one (at pH 8.0 and 20°C); Wolbachia sp. subsp. Brugia malayi [Shrivastava 2015]
- 0.018 mM for 6-methyl-5-[(propan-2-yl)oxy][1,2,4]triazolo[1,5-a]pyrimidin-2-amine (pH and temperature not specified in the publication); Streptococcus pneumoniae [Hale 2015]
- 0.021 mM for 4-amino-2-bromothieno[3,2-c]pyridine-7-carboxamide (pH and temperature not specified in the publication); Streptococcus pneumoniae [Murphy-Benenato 2014]
- 0.025 mM for 4-amino-6-(1H-benzimidazol-2-yl)pyridazin-3(2H)-one (value above, pH and temperature not specified in the publication); Escherichia coli [Surivet 2012]
- 0.025 mM for 4-aminothieno[3,2-c]pyridine-7-carboxamide (pH and temperature not specified in the publication); Streptococcus pneumoniae [Murphy-Benenato 2014]
- 0.025 mM for 6-methyl-5-[(propan-2-yl)oxy][1,2,4]triazolo[1,5-a]pyrimidin-2-amine (pH and temperature not specified in the publication); Staphylococcus aureus [Hale 2015]
- 0.025 mM for 7-methoxy-6-methylpteridine-2,4-diamine (pH and temperature not specified in the publication); Escherichia coli [Surivet 2012]
- 0.0277 mM for 3-((R)-6-benzyloxy-2,2-dimethyl-tetrahydro-furo[2,3-d][1,3]dioxol-5-yl)-3-[3-(3-{3-[1-((S)-6-benzyloxy-2,2-dimethyl-tetrahydro-furo[2,3-d][1,3]dioxol-5-yl)-2-ethoxycarbonyl-ethyl]-ureido}-phenyl)-ureido]-propionic acid ethyl ester (IC50: 0.0277 mM); Mycobacterium tuberculosis [Srivastava 2005]
- 0.028 mM for 8-hydroxy-2-methyl-3,4-dihydroquinoline-6-carboxamide (pH and temperature not specified in the publication); Staphylococcus aureus [Hale 2015]
- 0.029 mM for 4-amino-2-(1H-pyrazol-5-yl)thieno[3,2-c]pyridine-7-carboxamide (pH and temperature not specified in the publication); Streptococcus pneumoniae [Murphy-Benenato 2014]
- 0.03 mM for (2R,3R,4S,5R)-2-[6-amino-2-(cyclopentyloxy)-9H-purin-9-yl]-5-(hydroxymethyl)tetrahydrofuran-3,4-diol (mutant L75F, 25°C, pH 7.5); Streptococcus pneumoniae [Jahic 2012]
- 0.034 mM for 4-aminothieno[3,2-c]pyridine-2,7-dicarboxamide (pH and temperature not specified in the publication); Enterococcus faecalis [Murphy-Benenato 2014]
- 0.036 mM for 4-amino-2-(1H-pyrazol-5-yl)thieno[3,2-c]pyridine-7-carboxamide (pH and temperature not specified in the publication); Staphylococcus aureus [Murphy-Benenato 2014]
- 0.036 mM for 4-amino-3-bromothieno[3,2-c]pyridine-7-carboxamide (pH and temperature not specified in the publication); Streptococcus pneumoniae [Murphy-Benenato 2014]
- 0.039 mM for 4-amino-3-bromothieno[3,2-c]pyridine-7-carboxamide (pH and temperature not specified in the publication); Staphylococcus aureus [Murphy-Benenato 2014]
- 0.044 mM for 5,7-diamino-4a,8a-dihydropyrido[2,3-d]pyrimidine-6-carbonitrile (at pH 7.4 and 20°C); Streptococcus pneumoniae [Murphy-Benenato 2015]
- 0.046 mM for Chloroquine (chloroquine inhibits the enzyme with an IC50 of about 0.046 mM); Mycobacterium tuberculosis [Dwivedi 2008]
- 0.046 mM for N1-(7-chloro-[4]quinolyl)-N4,N4-bis-(2-hydroxy-ethyl)-1-methyl-butanediyldiamine (IC50: 0.046 mM); Mycobacterium tuberculosis [Srivastava 2005]
- 0.046 mM for N4-(7-chloro-7,8-dihydroquinolin-4-yl)-N1,N1-diethylpentane-1,4-diamine; Mycobacterium tuberculosis [Dube 2008]
- 0.046 mM for N4-(7-chloroquinolin-4-yl)-N1,N1-diethylpentame-1,4-diamine; Mycobacterium tuberculosis [Srivastava 2007]
- 0.0462 mM for (3S,3'R)-3,3'-(propane-1,3-diyldiimino)bis[3-[(3aR,6S,6aR)-6-(benzyloxy)-2,2-dimethyltetrahydrofuro[2,3-d][1,3]dioxol-5-yl]propan-1-ol]; Mycobacterium tuberculosis [Dube 2008]
- 0.0462 mM for 3,3'-(propane-1,3-diylbis(azanediyl))bis(3-(6-(benzyloxy)-2,2-dimethyl-dihydro-5H-furo[2,3-d][1,3]dioxol-5-yl)propan-1-ol); Mycobacterium tuberculosis [Dwivedi 2008]
- 0.048 mM for 4-amino-2-bromothieno[3,2-c]pyridine-7-carboxamide (pH and temperature not specified in the publication); Staphylococcus aureus [Murphy-Benenato 2014]
- 0.052 mM for 4-aminothieno[3,2-c]pyridine-3,7-dicarboxamide (pH and temperature not specified in the publication); Streptococcus pneumoniae [Murphy-Benenato 2014]
- 0.053 mM for Chloroquine; Escherichia coli [Dwivedi 2008]
- 0.054 mM for 1,N6-etheno-NAD+ (pH and temperature not specified in the publication); Haemophilus influenzae [Shapiro 2011]
- 0.061 mM for 5-amino-3-(furan-2-yl)-1H-1,2,4-triazole-1-carboxamide (pH and temperature not specified in the publication); Haemophilus influenzae [Hale 2015]
- 0.063 mM for hydroxychloroquine; Escherichia coli [Dwivedi 2008]
- 0.069 mM for 4-aminothieno[3,2-c]pyridine-3,7-dicarboxamide (pH and temperature not specified in the publication); Staphylococcus aureus [Murphy-Benenato 2014]
- 0.073 mM for 3-[[[[(2R,3S,4R,5R)-5-(6-amino-2-phenyl-9H-purin-9-yl)-3,4-dihydroxyoxolan-2-yl]oxy](hydroxy)phosphoryl]carbamoyl]-1-[5-O-(hydroxyphosphinato)-beta-D-ribofuranosyl]pyridin-1-ium (pH and temperature not specified in the publication); Mycobacterium tuberculosis [Pergolizzi 2016]
- 0.074 mM for ethyl 4-amino-7-carbamoylthieno[3,2-c]pyridine-2-carboxylate (pH and temperature not specified in the publication); Enterococcus faecalis [Murphy-Benenato 2014]
- 0.075 mM for 4-amino-N2-ethylthieno[3,2-c]pyridine-2,7-dicarboxamide (pH and temperature not specified in the publication); Staphylococcus aureus [Murphy-Benenato 2014]
- 0.076 mM for 2-amino-6,7-dimethoxyquinoline-3-carboxamide (pH and temperature not specified in the publication); Haemophilus influenzae [Hale 2015]
- 0.077 mM for 4-amino-2-bromothieno[3,2-c]pyridine-7-carboxamide (pH and temperature not specified in the publication); Enterococcus faecalis [Murphy-Benenato 2014]
- 0.081 mM for 2-(butylsulfanyl)-5-hydroadenosine (pH and temperature not specified in the publication); Haemophilus influenzae [Hale 2015]
- 0.085 mM for (29S,34S,36R,37R)-1,1'-(1,3-phenylene)bis(3-((S)-1-((3aR,6S,6aR)-6-(benzyloxy)-2,2-dimethyl-dihydro-5H-furo[3,2-d][1,3]dioxol-5-yl)-3-hydroxypropyl)urea); Mycobacterium tuberculosis [Dwivedi 2008]
- 0.094 mM for 5-amino-3-(furan-2-yl)-1H-1,2,4-triazole-1-carboxamide (pH and temperature not specified in the publication); Staphylococcus aureus [Hale 2015]
- 0.1 mM for 4-amino-2-(1H-pyrazol-5-yl)thieno[3,2-c]pyridine-7-carboxamide (pH and temperature not specified in the publication); Enterococcus faecalis [Murphy-Benenato 2014]
- 0.1 mM for 4-amino-3-(1H-pyrazol-5-yl)thieno[3,2-c]pyridine-7-carboxamide (pH and temperature not specified in the publication); Streptococcus pneumoniae [Murphy-Benenato 2014]
- 0.12 mM for (2R,3S,4R,5R)-5-(6-amino-2-iodo-9H-purin-9-yl)-3,4-dihydroxyoxolan-2-yl dihydrogen phosphate (pH and temperature not specified in the publication); Escherichia coli [Pergolizzi 2016]
- 0.12 mM for (Rp)-3',5'-cyclic adenosine monophosphothiolate (37°C, pH 7.4, DNA ligation); Escherichia coli [Miesel 2007]
- 0.13 mM for (2R,3R,4S,5R)-2-[6-amino-2-(butylsulfanyl)-4,5-dihydro-9H-purin-9-yl]-5-(hydroxymethyl)oxolane-3,4-diol (pH and temperature not specified in the publication); Streptococcus pneumoniae [Hale 2015]
- 0.13 mM for 2-bromo-4-(propylamino)thieno[3,2-c]pyridine-7-carboxamide (pH and temperature not specified in the publication); Enterococcus faecalis [Murphy-Benenato 2014]
- 0.13 mM for 4-amino-3-bromothieno[3,2-c]pyridine-7-carboxamide (pH and temperature not specified in the publication); Enterococcus faecalis [Murphy-Benenato 2014]
- 0.138 mM for 3-[[[[(2R,3S,4R,5R)-5-(6-amino-2-iodo-9H-purin-9-yl)-3,4-dihydroxyoxolan-2-yl]oxy](hydroxy)phosphoryl]carbamoyl]-1-[5-O-(hydroxyphosphinato)-beta-D-ribofuranosyl]pyridin-1-ium (pH and temperature not specified in the publication); Escherichia coli [Pergolizzi 2016]
- 0.14 mM for 4-amino-3-methylthieno[3,2-c]pyridine-7-carboxamide (value above, pH and temperature not specified in the publication); Streptococcus pneumoniae [Murphy-Benenato 2014]
- 0.14 mM for 4-amino-N2-ethylthieno[3,2-c]pyridine-2,7-dicarboxamide (pH and temperature not specified in the publication); Streptococcus pneumoniae [Murphy-Benenato 2014]
- 0.15 mM for 2-bromo-4-(phenylamino)thieno[3,2-c]pyridine-7-carboxamide (pH and temperature not specified in the publication); Staphylococcus aureus [Murphy-Benenato 2014]
- 0.15 mM for 2-bromo-4-(propylamino)thieno[3,2-c]pyridine-7-carboxamide (pH and temperature not specified in the publication); Streptococcus pneumoniae [Murphy-Benenato 2014]
- 0.16 mM for 2-bromo-4-(phenylamino)thieno[3,2-c]pyridine-7-carboxamide (pH and temperature not specified in the publication); Haemophilus influenzae, Enterococcus faecalis [Murphy-Benenato 2014]
- 0.16 mM for 4-amino-2-bromothieno[3,2-c]pyridine-7-carboxamide (pH and temperature not specified in the publication); Haemophilus influenzae [Murphy-Benenato 2014]
- 0.18 mM for 2-bromo-4-(propylamino)thieno[3,2-c]pyridine-7-carboxamide (pH and temperature not specified in the publication); Staphylococcus aureus [Murphy-Benenato 2014]
- 0.2 mM for 2-amino-6,7-dimethoxyquinoline-3-carboxamide (pH and temperature not specified in the publication); Streptococcus pneumoniae [Hale 2015]
- 0.2 mM for 2-bromo-4-(phenylamino)thieno[3,2-c]pyridine-7-carboxamide (value above, pH and temperature not specified in the publication); Streptococcus pneumoniae [Murphy-Benenato 2014]
- 0.2 mM for 2-bromo-4-(propylamino)thieno[3,2-c]pyridine-7-carboxamide (pH and temperature not specified in the publication); Haemophilus influenzae [Murphy-Benenato 2014]
- 0.2 mM for 2-bromo-4-[(2-hydroxyethyl)amino]thieno[3,2-c]pyridine-7-carboxamide (value above, pH and temperature not specified in the publication); Staphylococcus aureus, Haemophilus influenzae, Enterococcus faecalis, Streptococcus pneumoniae [Murphy-Benenato 2014]
- 0.2 mM for 3-[[[[(2R,3S,4R,5R)-5-(6-amino-2-iodo-9H-purin-9-yl)-3,4-dihydroxyoxolan-2-yl]oxy](hydroxy)phosphoryl]carbamoyl]-1-[5-O-(hydroxyphosphinato)-beta-D-ribofuranosyl]pyridin-1-ium (pH and temperature not specified in the publication); Mycobacterium tuberculosis [Pergolizzi 2016]
- 0.2 mM for 4-amino-2-(1H-pyrazol-5-yl)thieno[3,2-c]pyridine-7-carboxamide (value above, pH and temperature not specified in the publication); Haemophilus influenzae [Murphy-Benenato 2014]
- 0.2 mM for 4-amino-2-bromo-3-methylthieno[3,2-c]pyridine-7-carboxamide (value above, pH and temperature not specified in the publication); Haemophilus influenzae [Murphy-Benenato 2014]
- 0.2 mM for 4-amino-2-methylthieno[3,2-c]pyridine-7-carboxamide (pH and temperature not specified in the publication); Streptococcus pneumoniae [Murphy-Benenato 2014]
- 0.2 mM for 4-amino-2-methylthieno[3,2-c]pyridine-7-carboxamide (value above, pH and temperature not specified in the publication); Staphylococcus aureus, Haemophilus influenzae, Enterococcus faecalis [Murphy-Benenato 2014]
- 0.2 mM for 4-amino-3-(1H-pyrazol-5-yl)thieno[3,2-c]pyridine-7-carboxamide (value above, pH and temperature not specified in the publication); Staphylococcus aureus, Haemophilus influenzae, Enterococcus faecalis [Murphy-Benenato 2014]
- 0.2 mM for 4-amino-3-bromothieno[3,2-c]pyridine-7-carboxamide (value above, pH and temperature not specified in the publication); Haemophilus influenzae [Murphy-Benenato 2014]
- 0.2 mM for 4-amino-3-methylthieno[3,2-c]pyridine-7-carboxamide (value above, pH and temperature not specified in the publication); Staphylococcus aureus, Haemophilus influenzae, Enterococcus faecalis [Murphy-Benenato 2014]
- 0.2 mM for 4-amino-N2-ethylthieno[3,2-c]pyridine-2,7-dicarboxamide (value above, pH and temperature not specified in the publication); Haemophilus influenzae, Enterococcus faecalis [Murphy-Benenato 2014]
- 0.2 mM for 4-aminothieno[3,2-c]pyridine-2,7-dicarboxamide (value above, pH and temperature not specified in the publication); Haemophilus influenzae [Murphy-Benenato 2014]
- 0.2 mM for 4-aminothieno[3,2-c]pyridine-3,7-dicarboxamide (value above, pH and temperature not specified in the publication); Haemophilus influenzae, Enterococcus faecalis [Murphy-Benenato 2014]
- 0.2 mM for 4-aminothieno[3,2-c]pyridine-7-carboxamide (value above, pH and temperature not specified in the publication); Staphylococcus aureus, Haemophilus influenzae, Enterococcus faecalis [Murphy-Benenato 2014]
- 0.2 mM for 5,7-diamino-2-tert-butyl-4-(5-cyclohexylpentyl)-4a,8a-dihydropyrido[2,3-d]pyrimidine-6-carbonitrile (at pH 7.4 and 20°C); Haemophilus influenzae [Murphy-Benenato 2015]
- 0.2 mM for 5,7-diamino-2-tert-butyl-4a,8a-dihydropyrido[2,3-d]pyrimidine-6-carbonitrile (at pH 7.4 and 20°C); Haemophilus influenzae [Murphy-Benenato 2015]
- 0.2 mM for 5,7-diamino-4a,8a-dihydropyrido[2,3-d]pyrimidine-6-carbonitrile (at pH 7.4 and 20°C); Haemophilus influenzae [Murphy-Benenato 2015]
- 0.2 mM for ethyl 2-(5,7-diamino-2-tert-butyl-6-cyano-4a,8a-dihydropyrido[2,3-d]pyrimidin-4-yl)-1,3-thiazole-5-carboxylate (at pH 7.4 and 20°C); Staphylococcus aureus, Haemophilus influenzae [Murphy-Benenato 2015]
- 0.2 mM for ethyl 4-amino-7-carbamoylthieno[3,2-c]pyridine-2-carboxylate (value above, pH and temperature not specified in the publication); Haemophilus influenzae [Murphy-Benenato 2014]
- 0.225 mM for (29S,34S,36R,37R)-1,1'-(1,4-phenylene)bis(3-((S)-1-((3aR,6S,6aR)-6-(benzyloxy)-2,2-dimethyl-dihydro-5H-furo[3,2-d][1,3]dioxol-5-yl)-3-ethoxy-3-oxopropyl)urea); Mycobacterium tuberculosis [Dwivedi 2008]
- 0.26 mM for 3,3'-(decane-1,10-diylbis(azanediyl))bis(3-(6-(benzyloxy)-2,2-dimethyl-dihydro-5H-furo[3,2-d][1,3]dioxol-5-yl)propan-1-ol); Mycobacterium tuberculosis [Dwivedi 2008]
- 0.32 mM for 8-methoxy-2,3-dimethylquinoxalin-5-ol (pH and temperature not specified in the publication); Streptococcus pneumoniae [Hale 2015]
- 0.354 mM for 1,6-bis(3,4-dimethoxyphenyl)dispiro[2.1.2(5).3(3)]decan-4-one (at pH 8.0 and 20°C); Wolbachia sp. subsp. Brugia malayi [Shrivastava 2015]
- 0.425 mM for 8-hydroxyquinoline-2-carboxylic acid (pH and temperature not specified in the publication); Streptococcus pneumoniae [Hale 2015]
- 0.447 mM for 8-hydroxyquinoline-2-carboxylic acid (pH and temperature not specified in the publication); Haemophilus influenzae [Hale 2015]
- 0.5 mM for 8-hydroxy-2-methyl-3,4-dihydroquinoline-6-carboxamide (pH and temperature not specified in the publication); Haemophilus influenzae [Hale 2015]
- 0.61 mM for 8-hydroxyquinoline-2-carboxylic acid (pH and temperature not specified in the publication); Staphylococcus aureus [Hale 2015]
- 0.767 mM for 6-methyl-5-[(propan-2-yl)oxy][1,2,4]triazolo[1,5-a]pyrimidin-2-amine (pH and temperature not specified in the publication); Haemophilus influenzae [Hale 2015]
- 1.31 mM for 8-methoxy-2,3-dimethylquinoxalin-5-ol (pH and temperature not specified in the publication); Haemophilus influenzae [Hale 2015]

KM:
- 0.0000025 mM for acridinium-ester labelled DNA (pH 7.4, 21°C); Staphylococcus aureus [Gul 2004]
- 0.0000185 mM for NAD+; Thermus thermophilus [Takahashi 1984]
- 0.000025 mM for 5'-phosphoryl termini of poly(dA-dT); Thermus thermophilus [Takahashi 1984]
- 0.000025-0.00056 mM for 5'-phosphate terminus of deoxyribonucleotides; Salmonella enterica subsp. enterica serovar Typhimurium, Bacillus subtilis, Thermus thermophilus, Escherichia coli [Maunders 1993]
- 0.000028 mM for deoxyribonucleotide (co-substrate: NAD+, mutant L75F, 25°C, pH 7.5); Streptococcus pneumoniae [Jahic 2012]
- 0.000028 mM for deoxyribonucleotide (wild-type, 25°C, pH 7.5); Streptococcus pneumoniae [Jahic 2012]
- 0.00003-0.00007 mM for NAD+; Salmonella enterica subsp. enterica serovar Typhimurium, Bacillus subtilis, Thermus thermophilus, Escherichia coli [Maunders 1993]
- 0.00008 mM for nicked DNA (pH 7.6, 65°C); Aquifex aeolicus [Tong 2000]
- 0.000136 mM for DNA (pH 7.6, 21°C, C/G matched nick DNA substrate); Melanoplus sanguinipes [Lu 2004]
- 0.00017 mM for nicked DNA (4°C, pH 7.8); Pseudoalteromonas haloplanktis [Georlette 2000]
- 0.00018 mM for nicked DNA (18°C, pH 7.8); Escherichia coli [Georlette 2000]
- 0.000193 mM for deoxyribonucleotide (pH 8, 25°C); Wolbachia endosymbiont of Brugia malayi [Shrivastava 2012]
- 0.00024 mM for nicked DNA (45°C, pH 7.8); Thermus scotoductus [Georlette 2000]
- 0.0003 mM for nicked DNA (18°C, pH 7.8); Pseudoalteromonas haloplanktis [Georlette 2000]
- 0.00047 mM for nicked DNA (60°C, pH 7.8); Thermus scotoductus [Georlette 2000]
- 0.00063 mM for nicked DNA (25°C, pH 7.8); Pseudoalteromonas haloplanktis [Georlette 2000]
- 0.0007 mM for nicked DNA (30°C, pH 7.8); Escherichia coli [Georlette 2000]
- 0.0013 mM for NAD+; Mycobacterium tuberculosis [Gong 2004]
- 0.00146 mM for NAD+; Mycobacterium tuberculosis [Srivastava 2007]
- 0.00204 mM for nicked DNA (45°C, pH 7.8); Escherichia coli [Georlette 2000]
- 0.0021 mM for NAD+; Streptococcus pneumoniae [Meier 2008]
- 0.00275 mM for NAD+ (pH 7.4, 21°C); Staphylococcus aureus [Gul 2004]
- 0.003 mM for NAD+ (wild type enzyme); Escherichia coli [Sriskanda 1999]
- 0.004 mM for NAD+ (wild-type, 25°C, pH 7.5); Streptococcus pneumoniae [Jahic 2012]
- 0.0048 mM for NAD+ (pH 8, 25°C); Wolbachia endosymbiont of Brugia malayi [Shrivastava 2012]
- 0.0058 mM for NAD+ (pH 7.6, 21°C); Melanoplus sanguinipes [Lu 2004]
- 0.009 mM for NAD+; Amsacta moorei entomopoxvirus [Sriskanda 2001a]
- 0.026 mM for NAD+ (mutant L75F, 25°C, pH 7.5); Streptococcus pneumoniae [Jahic 2012]
- 0.045 mM for NAD+ (E113A mutant enzyme); Escherichia coli [Sriskanda 1999]
- 0.076 mM for NAD+ (Y225A mutant enzyme); Escherichia coli [Sriskanda 1999]
- 0.105 mM for nicked DNA; Deinococcus radiodurans [Blasius 2007]
- 0.14 mM for (dT)10; Thermus thermophilus [Takahashi 1984]

kcat:
- 0.0008 s-1 for nicked DNA; Escherichia coli [Sriskanda 2001b]
- 0.01 s-1 for nicked DNA (4°C, pH 7.8); Pseudoalteromonas haloplanktis [Georlette 2000]
- 0.016 s-1 for nicked DNA (45°C, pH 7.8); Escherichia coli [Georlette 2000]
- 0.021 s-1 for nicked DNA (18°C, pH 7.8); Escherichia coli [Georlette 2000]
- 0.03 s-1 for nicked DNA (30°C, pH 7.8); Escherichia coli [Georlette 2000]
- 0.033 s-1 for nicked DNA (pH 7.6, 65°C); Aquifex aeolicus [Tong 2000]
- 0.034 s-1 for nicked DNA (18°C, pH 7.8); Pseudoalteromonas haloplanktis [Georlette 2000]
- 0.047 s-1 for nicked DNA (25°C, pH 7.8); Pseudoalteromonas haloplanktis [Georlette 2000]
- 0.053 s-1 for nicked DNA (45°C, pH 7.8); Thermus scotoductus [Georlette 2000]
- 0.072 s-1 for NAD+; Mycobacterium tuberculosis [Gong 2004]
- 0.1 s-1 for NAD+ (pH 8.0, 21°C); Streptococcus pneumoniae [Meier 2008]
- 0.132 s-1 for nicked DNA (60°C, pH 7.8); Thermus scotoductus [Georlette 2000]
- 0.27 s-1 for deoxyribonucleotide (co-substrate: NAD+, mutant L75F, 25°C, pH 7.5); Streptococcus pneumoniae [Jahic 2012]
- 0.27 s-1 for deoxyribonucleotide (co-substrate: NAD+, wild-type, 25°C, pH 7.5); Streptococcus pneumoniae [Jahic 2012]
- 0.4 s-1 for DNA (pH 7.6, 21°C, C/G matched nick DNA substrate); Melanoplus sanguinipes [Lu 2004]

References:
[Maunders 1993] Maunders, M.J. DNA and RNA ligases (EC 6.5.1.1, EC 6.5.1.2, and EC 6.5.1.3) (1993), Methods Mol. Biol., 16, 213-230.
[Takahashi 1984] Takahashi, M.; Yamaguchi, E.; Uchida, T. Thermophilic DNA ligase. Purification and properties of the enzyme from Thermus thermophilus HB8 (1984), J. Biol. Chem., 259, 10041-10047.
[Georlette 2000] Georlette, D.; Jonsson, Z.O.; Van Petegem, F.; Chessa, J.P.; Van Beeumen, J.; Hubscher, U.; Gerday, C. A DNA ligase from the psychrophile Pseudoalteromonas haloplanktis gives insights into the adaptation of proteins to low temperatures (2000), Eur. J. Biochem., 267, 3502-3512.
[Sriskanda 2001a] Sriskanda, V.; Moyer, R.W.; Shuman, S. NAD+-dependent DNA ligase encoded by a eukaryotic virus (2001), J. Biol. Chem., 276, 36100-36109.
[Sriskanda 1999] Sriskanda, V.; Schwer, B.; Ho, C.K.; Shuman, S. Mutational analysis of Escherichia coli DNA ligase identifies amino acids required for nick-ligation in vitro and for in vivo complementation of the growth of yeast cells deleted for CDC9 and LIG4 (1999), Nucleic Acids Res., 27, 3953-3963.
[Tong 2000] Tong, J.; Barany, F.; Cao, W. Ligation reaction specificities of an NAD+-dependent DNA ligase from the hyperthermophile Aquifex aeolicus (2000), Nucleic Acids Res., 28, 1447-1454.
[Sriskanda 2001b] Sriskanda, V.; Shuman, S. A second NAD+-dependent DNA ligase (LigB) in Escherichia coli (2001), Nucleic Acids Res., 29, 4930-4934.
[Gul 2004] Gul, S.; Brown, R.; May, E.; Mazzulla, M.; Smyth, M.G.; Berry, C.; Morby, A.; Powell, D.J. Staphylococcus aureus DNA ligase: characterization of its kinetics of catalysis and development of a high-throughput screening compatible chemiluminescent hybridization protection assay (2004), Biochem. J., 383, 551-559.
[Lu 2004] Lu, J.; Tong, J.; Feng, H.; Huang, J.; Afonso, C.L.; Rock, D.L.; Barany, F.; Cao, W. Unique ligation properties of eukaryotic NAD+-dependent DNA ligase from Melanoplus sanguinipes entomopoxvirus (2004), Biochim. Biophys. Acta, 1701, 37-48.
[Gong 2004] Gong, C.; Martins, A.; Bongiorno, P.; Glickman, M.; Shuman, S. Biochemical and genetic analysis of the four DNA ligases of mycobacteria (2004), J. Biol. Chem., 279, 20594-20606.
[Srivastava 2005] Srivastava, S.K.; Tripathi, R.P.; Ramachandran, R. NAD+-dependent DNA ligase (Rv3014c) from Mycobacterium tuberculosis. Crystal structure of the adenylation domain and identification of novel inhibitors (2005), J. Biol. Chem., 280, 30273-30281.
[Miesel 2007] Miesel, L.; Kravec, C.; Xin, A.T.; McMonagle, P.; Ma, S.; Pichardo, J.; Feld, B.; Barrabee, E.; Palermo, R. A high-throughput assay for the adenylation reaction of bacterial DNA ligase (2007), Anal. Biochem., 366, 9-17.
[Blasius 2007] Blasius, M.; Buob, R.; Shevelev, I.V.; Hubscher, U. Enzymes involved in DNA ligation and end-healing in the radioresistant bacterium Deinococcus radiodurans (2007), BMC Mol. Biol., 8, 69.
[Srivastava 2007] Srivastava, S.K.; Dube, D.; Kukshal, V.; Jha, A.K.; Hajela, K.; Ramachandran, R. NAD+-dependent DNA ligase (Rv3014c) from Mycobacterium tuberculosis: novel structure-function relationship and identification of a specific inhibitor (2007), Proteins, 69, 97-111.
[Meier 2008] Meier, T.I.; Yan, D.; Peery, R.B.; McAllister, K.A.; Zook, C.; Peng, S.B.; Zhao, G. Identification and characterization of an inhibitor specific to bacterial NAD+-dependent DNA ligases (2008), FEBS J., 275, 5258-5271.
[Dube 2008] Dube, D.; Kukshal, V.; Srivastava, S.K.; Tripathi, R.P.; Ramachandran, R. NAD+-dependent DNA ligase (Rv3014c) from M. tuberculosis: Strategies for inhibitor design (2008), Med. Chem. Res., 17, 189-198.
[Dwivedi 2008] Dwivedi, N.; Dube, D.; Pandey, J.; Singh, B.; Kukshal, V.; Ramachandran, R.; Tripathi, R.P. NAD+-dependent DNA ligase: a novel target waiting for the right inhibitor (2008), Med. Res. Rev., 28, 545-568.
[Shapiro 2011] Shapiro, A.B.; Eakin, A.E.; Walkup, G.K.; Rivin, O. A high-throughput fluorescence resonance energy transfer-based assay for DNA ligase (2011), J. Biomol. Screen., 16, 486-493.
[Jahic 2012] Jahic, H.; Liu, C.F.; Thresher, J.; Livchak, S.; Wang, H.; Ehmann, D.E. The kinetic mechanism of S. pneumoniae DNA ligase and inhibition by adenosine-based antibacterial compounds (2012), Biochem. Pharmacol., 84, 654-660.
[Wang 2012] Wang, T.; Duncan, L.; Gu, W.; ODowd, H.; Wei, Y.; Perola, E.; Parsons, J.; Gross, C.H.; Moody, C.S.; Arends, S.J.; Charifson, P.S. Design, synthesis and biological evaluation of potent NAD+-dependent DNA ligase inhibitors as potential antibacterial agents. Part 2: 4-amino-pyrido[2,3-d]pyrimidin-5(8H)-ones (2012), Bioorg. Med. Chem. Lett., 22, 3699-3703.
[Surivet 2012] Surivet, J.P.; Lange, R.; Hubschwerlen, C.; Keck, W.; Specklin, J.L.; Ritz, D.; Bur, D.; Locher, H.; Seiler, P.; Strasser, D.S.; Prade, L.; Kohl, C.; Schmitt, C.; Chapoux, G.; Ilhan, E.; Ekambaram, N.; Athanasiou, A.; Knezevic, A.; Sabato, D.; Chambovey, A.; Gaertner, M.; Enderlin, M.; Boehme, M.; Sipp, S.i.p.p.e. Structure-guided design, synthesis and biological evaluation of novel DNA ligase inhibitors with in vitro and in vivo anti-staphylococcal activity (2012), Bioorg. Med. Chem. Lett., 22, 6705-6711.
[Murphy-Benenato 2014] Murphy-Benenato, K.; Wang, H.; McGuire, H.M.; Davis, H.E.; Gao, N.; Prince, D.B.; Jahic, H.; Stokes, S.S.; Boriack-Sjodin, P.A. Identification through structure-based methods of a bacterial NAD(+)-dependent DNA ligase inhibitor that avoids known resistance mutations (2014), Bioorg. Med. Chem. Lett., 24, 360-366.
[Shrivastava 2012] Shrivastava, N.; Nag, J.K.; Misra-Bhattacharya, S. Molecular characterization of NAD+-dependent DNA ligase from Wolbachia endosymbiont of lymphatic filarial parasite Brugia malayi (2012), PLoS ONE, 7, e41113.
[Shrivastava 2015] Shrivastava, N.; Nag, J.K.; Pandey, J.; Tripathi, R.P.; Shah, P.; Siddiqi, M.I.; Misra-Bhattacharya, S. Homology modeling of NAD+-dependent DNA ligase of the Wolbachia endosymbiont of Brugia malayi and its drug target potential using dispiro-cycloalkanones (2015), Antimicrob. Agents Chemother., 59, 3736-3747 .
[Murphy-Benenato 2015] Murphy-Benenato, K.E.; Gingipalli, L.; Boriack-Sjodin, P.A.; Martinez-Botella, G.; Carcanague, D.; Eyermann, C.J.; Gowravaram, M.; Harang, J.; Hale, M.R.; Ioannidis, G.; Jahic, H.; Johnstone, M.; Kutschke, A.; Laganas, V.A.; Loch, J.T.; Miller, M.D.; Oguto, H.; Patel, S.J. Negishi cross-coupling enabled synthesis of novel NAD+-dependent DNA ligase inhibitors and SAR development (2015), Bioorg. Med. Chem. Lett., 25, 5172-5177 .
[Pergolizzi 2016] Pergolizzi, G.; Wagner, G.K.; Bowater, R.P. Biochemical and structural characterisation of DNA ligases from bacteria and archaea (2016), Biosci. Rep., 36, e00391 .
[Hale 2015] Hale, M.; Brassington, C.; Carcanague, D.; Embrey, K.; Eyermann, C.; Giacobbe, R.; Gingipalli, L.; Gowravaram, M.; Harang, J.; Howard, T.; Ioannidis, G.; Jahic, H.; Kutschke, A.; Laganas, V.; Loch, J.; Miller, M.; Murphy-Benenato, K.; Oguto, H.; Otterbein, L-; Patel, S.J.; Sapiro, A.B.; Boriack-Sjodin, A. From fragments to leads Novel bacterial NAD+-dependent DNA ligase inhibitors (2015), Tetrahedron Lett., 56, 3108-3112 .